Organism: Arabidopsis thaliana
Source: ATRM (Arabidopsis Transcriptional Regulatory Map)

Activated targets (2):
- IND (AT4G00120), basic helix-loop-helix (bHLH) DNA-binding superfamily protein: PMID 19478073, 20409275
- ALC (AT5G67110), basic helix-loop-helix (bHLH) DNA-binding superfamily protein: PMID 20409275

Regulon: SHP2 regulon
Regulator gene: AT2G42830, K-box region and MADS-box transcription factor family protein
